Anterior Cerebral Circulation Infarction
Organism: Homo sapiens
Source: DisGeNet, disease

Members (5):
- CYBB, FGF2, GPR17, PLAT, SIRT1